Automatic matches of the figure's words to Homo sapiens gene names (unchecked): LRP6, LRP5, LRP4, PTH

Caption: Schematic representation of sclerostin actions. Osteocyte-produced sclerostin inhibits the proliferation, differentiation and survival of osteoblasts and reduces bone formation; it stimulates also the production of RANKL by neighboring osteocytes and bone resorption. In osteoblasts, sclerostin binds to LRP5/6 and inhibits the Wnt signaling pathway, an action facilitated by LRP4. Production of sclerostin is decreased by mechanical loading, PTH, estrogens and other factors (from [])
Paper: From disease to treatment: from rare skeletal disorders to treatments for osteoporosis. Natasha M. Appelman-Dijkstra, et al. Endocrine. 2016;52:414-426. PMC4879160, Fig. 4
Pathway figure: Sclerostin actions
